MNXR191727: RXN-8395.c

Reaction: Cu:pyrimidine-2,6-bis(thiocarboxylate) radical + trichloromethyl(.) + H(+) = trichloromethylthioester of Cu:pyrimidine-2,6-bis(thiocarboxylate)
Mass and charge balanced.

The same reaction in each source database:
- ModelSEED rxn24892 (RXN-8395.c): Cu:pyrimidine-2,6-bis(thiocarboxylate) radical + trichloromethyl radical = trichloromethylthioester of Cu:pyrimidine-2,6-bis(thiocarboxylate)
